Pathway figure: Signaling pathway leading to Egr-1 biosynthesis in thrombin or carbachol-stimulated 39M1-81 cells
Paper: Thrombin induces Egr-1 expression in fibroblasts involving elevation of the intracellular Ca2+ concentration, phosphorylation of ERK and activation of ternary complex factor. Oliver G Rössler, et al. BMC Mol Biol. 2009;10:40-40. PMC2686679, F12
Automatic matches of the figure's words to Homo sapiens gene names (unchecked): EGF, REST, SRF, ELK1, EGR1

Caption: Signaling pathway leading to Egr-1 biosynthesis in thrombin or carbachol-stimulated 39M1-81 cells. Stimulation of protease-activated and M1 muscarinic acetylcholine receptors leads to the activation of phospholipase C (PLC), the generation of IP3 and the release of Ca2+-ions into the cytosol via stimulation of ionotropic IP3 receptors of the endoplasmic reticulum. The increase of the intracellular Ca2+-concentration is prevented by pretreating the cells with BAPTA-AM. Elevation of the intracellular Ca2+-concentration may induce a transactivation of the EGF receptor or an activation of PKC. Protein kinase C regulates directly or indirectly Raf activity. While preincubation of the cells with AG1478 was used to inhibit the tyrosine kinase activity of the EGF receptor, PKC activity was either blocked by incubation with the bisindolylmaleimide GF109203X or by prolonged treatment with TPA. Both transactivation of the EGF receptor or activation of PKC stimulated the ERK signaling pathway. The compound PD98059 was used to inhibit the phosphorylation of MAP kinase kinase by Raf, thus blocking the stimulus-induced phosphorylation and activation of ERK. Major nuclear substrates for ERK are ternary complex factors such as Elk-1, essential components of the serum response element ternary complex. The Egr-1 promoter contains five SREs that mediate signal-induced activation of Egr-1 gene transcription. Stimulus-induced Egr-1 biosynthesis was blocked by inhibiting ternary complex factor activity via expressing of a dominant-negative mutant (REST/Elk-1ΔC). Likewise, forced dephosphorylation of ERK by overexpression of MKP-1 blocked the signaling cascade leading to enhanced Egr-1 biosynthesis.
